Cytohesin-3 (gene CYTH3, UniProt O43739, HMDBP08340, locus 7p22.1); also called ARF nucleotide-binding site opener 3, General receptor of phosphoinositides 1, Grp1, PH, SEC7 and coiled-coil domain-containing protein 3, Protein ARNO3

Organism: Homo sapiens
General function: Involved in ARF guanyl-nucleotide exchange factor activity
Specific function: Promotes guanine-nucleotide exchange on ARF1. Promotes the activation of ARF through replacement of GDP with GTP
Domains: PH (PF00169), Sec7 (PF01369)

Associated metabolites:
Guanosine triphosphate; Phosphatidylinositol 3,4,5-trisphosphate

Gene Ontology:
Component: cell part; intracellular
Function: enzyme regulator activity; arf guanyl-nucleotide exchange factor activity; small gtpase regulator activity; gtpase regulator activity; nucleoside-triphosphatase regulator activity
Process: regulation of cellular process; regulation of cell communication; regulation of signal transduction; regulation of small gtpase mediated signal transduction; regulation of biological process; regulation of ras protein signal transduction; biological regulation; regulation of arf protein signal transduction

References:
PMID 15489334, PMID 12690205, PMID 10652308, PMID 9742223, PMID 9707577